Immp1l (MGI:MGI:1913791)
GO-CAM causal activity model. Organism: Mus musculus.

Other statements:
- Immp1l (located in mitochondrion) [direct assay: PMID 15814844]